MNXR205835: reaction in the MetaNetX namespace

Reaction: D-glucuronate (MNXM1105765) + H(+) (MNXM1) + indometacin (MNXM724836) = INDOMETHACIN glucuronide (MNXM156792) + H2O (WATER)
Mass and charge balanced.
Compounds:
- D-glucuronate (MNXM1105765; chebi:58720), C6H9O7, charge -1, SMILES O=C([O-])[C@H]1OC(O)[C@H](O)[C@@H](O)[C@@H]1O
- H(+) (MNXM1; mnx:PROTON), H, charge 1, SMILES [H+]
- indometacin (MNXM724836; chebi:49662), C19H16ClNO4, charge 0, SMILES COC1=CC2=C(C=C1)N(C(=O)C1=CC=C(Cl)C=C1)C(C)=C2CC(=O)O
- INDOMETHACIN glucuronide (MNXM156792; chebi:184406), C25H24ClNO10, charge 0, SMILES COC1=CC2=C(C=C1)N(C(=O)C1=CC=C(Cl)C=C1)C(C)=C2CC(=O)O[C@@H]1O[C@H](C(=O)O)[C@@H](O)[C@H](O)[C@H]1O
- H2O (WATER; mnx:WATER), H2O, charge 0, SMILES [H]O[H]

The same reaction in each source database:
- VMH IMN_GLC_GLCAASE: Water + Indomethacin Glucuronide => h + D-glucuronate + Indomethacin
- VMH IMN_GLC_GLCAASEe: Water + Indomethacin Glucuronide => D-glucuronate + h + Indomethacin
- VMH IMN_GLC_GLCAASEepp: Water + Indomethacin Glucuronide => D-glucuronate + h + Indomethacin
